Caption: Main metabolic pathways of E.coli together with transcription factors.
Paper: Importance of understanding the main metabolic regulation in response to the specific pathway mutation for metabolic engineering of Escherichia coli . Yu Matsuoka, et al. Comput Struct Biotechnol J. 2012;3:e201210018. PMC3962149, F1
Pathway figure: Main metabolic pathways of E.coli together with transcription factors
